Transforming growth factor-beta receptor-associated protein 1 (gene TGFBRAP1, UniProt Q8WUH2, HMDBP14486); also called TGF-beta receptor-associated protein 1, TRAP-1, TRAP1

Organism: Homo sapiens
Specific function: Plays a role in the TGF-beta/activin signaling pathway. It associates with inactive heteromeric TGF-beta and activin receptor complexes, mainly through the type II receptor, and is released upon activation of signaling. May recruit SMAD4 to the vicinity of the receptor complex and facilitate its interaction with receptor-regulated Smads, such as SMAD2.Plays a role in vesicle-mediated protein trafficking of the endocytic membrane transport pathway. Believed to act as a component of the putative CORVET endosomal tethering complexes which is proposed to be involved in the Rab5-to-Rab7 endosome conversion probably implicating MON1A/B, and via binding SNAREs and SNARE complexes to mediate tethering and docking events during SNARE-mediated membrane fusion. The CORVET complex is proposed to function as a Rab5 effector to mediate early endosome fusion probably in specific endosome subpopulations (PubMed:25266290). Functions predominantly in APPL1-containing endosomes and in degradative but not recycling trafficking of endocytosed cargo (PubMed:25266290).
Domains: CNH (PF00780), Vps39_1 (PF10366), Vps39_2 (PF10367), Clathrin (PF00637)

Associated metabolites:
TGF-beta

Gene Ontology:
Biological process: intracellular protein transport; transforming growth factor beta receptor signaling pathway; endosome to lysosome transport; regulation of transcription, DNA-dependent; autophagy; signal transduction; endosomal vesicle fusion
Cellular component: cytoplasm; CORVET complex; early endosome; intracellular membrane-bounded organelle; membrane
Molecular function: SMAD binding; transforming growth factor beta receptor binding

References:
PMID 14702039, PMID 15815621, PMID 15489334, PMID 20068231, PMID 9545258, PMID 10051563, PMID 11278302, PMID 25266290